SynGO synapse annotation of Arhgef7
Organism: Rattus norvegicus
Type: Gene Ontology causal activity model
Rationale: Fig.2: "GIT1 Knockdown Alters GABAAR Surface Stability" - GIT1 regulates postsynaptic actin cytsoskeleton, thereby affecting staility of the postsynaptic specialization and GABAR localization. - "GIT1 knockdown neurons exhibited a significant decrease in surface GABAAR and VGAT cluster area compared to control (Figures 2A-2C), suggesting a possible role for GIT1 in maintaining the integrity of inhibitory pre- and postsynaptic domains in neuronal dendrites. Importantly, this effect could be rescued by coexpression of RNAi-resistant human GIT1 (hGIT1; Figures S2E and S2F). GIT1 knockdown also caused a large decrease in gephyrin cluster area (Figures 2D and 2E), suggesting that GIT1 is important for maintaining both GABAAR clusters and the gephyrin scaffold in neurons...Considering its role in other cell types, we hypothesized that GIT1 may be important for localizing F-actin regulatory pathways to inhibitory synapses. Therefore, we sought to determine whether surface GABAARs were sensitive to short-term disruption of the actin cytoskeleton by treating neurons with latrunculin-A, an inhibitor of actin polymerization (Renner et al., 2009). We found that a 30 min application of 3 μM latrunculin-A to neurons caused a significant decrease in surface GABAARs (Figures 2H and 2I), with no effect on extrasynaptic GABAAR populations (Figures S2G and S2H), suggesting that actin polymerization does indeed play an important role in the maintenance of inhibitory synapses. We then asked whether the inhibitory synapse effects we observed upon knockdown of GIT1 were due to altered F-actin regulation. We therefore treated control or GIT1 RNAi-expressing neurons with the F-actin-stabilizing drug, jasplakinolide (Hering et al., 2003), prior to surface biotinylation and western blot analysis (Figure 2J). As predicted, GIT1 RNAi caused a significant loss of surface GABAARs compared to control, which was restored by treatment with jasplakinolide (Figures 2J and 2K). This suggests that the decrease in surface GABAARs observed in GIT1-deficient neurons is caused by impaired F-actin regulation, and points toward a mechanism involving actin-regulatory proteins." Fig.3: "The Rac1 Activator βPIX Is Essential for GABAAR Surface Stability" - "GIT1's primary binding partner βPIX is one such actin-regulatory protein and is a strong candidate to collaborate with GIT1 in mediating actin regulation at inhibitory synapses. To test this hypothesis, we utilized RNAi to βPIX, which caused a significant reduction of βPIX expression levels (Figures S3A and S3B). βPIX knockdown in neurons caused a similar effect to that of GIT1 RNAi, reducing both surface GABAARs and VGAT cluster area (Figures 3A-3C). Surface biotinylation assays revealed the same phenotype, with βPIX knockdown neurons exhibiting reduced surface GABAAR levels compared with control cells (Figures 3D and 3E). We found GIT1 or βPIX knockdown had no effect on AMPA receptor clustering or extrasynaptic δ- containing GABAARs (Figures S3C-S3F), suggesting that this protein complex is important for synaptic GABAAR clustering only. We then sought to determine whether GIT1 and βPIX are important in controlling actin regulation at inhibitory synapses. We treated control neurons with phalloidin to label F-actin and found that ~80% of inhibitory synapses were positive for F-actin. GIT1 and βPIX knockdown caused a significant decrease in the percentage of inhibitory synapses containing F-actin (Figures 3F and 3G), suggesting that GIT1 and βPIX have an important role in controlling F-actin at inhibitory synapses. The effect of βPIX knockdown on surface GABAAR clusters was rescued by RNAi resistant human βPIX (hβPIX) showing the specificity of the RNAi. In contrast, versions of hβPIX that no longer have GEF activity for Rac1 (hβPIX-DN), or that contain a mutation of the βPIX SH3 domain (which is critical for coupling to a downstream effector, PAK [Hoelz et al., 2006]), were unable to rescue βPIX knockdown induced GABAAR declustering (Figures 3H and 3I). This suggests that the ability of βPIX to activate Rac1 and interact with PAK is essential for its role in maintaining inhibitory synapses and supports the idea that there exists a key actin regulatory mechanism controlling inhibitory synapse maintenance.". Experimental description: - "Act 1986. Cultures of cortical and hippocampal neurons were prepared from E18 Sprague-Dawley rat embryos as described..."

Annotated activities:
1. activity of Arhgef7 [RNAi, cell-based assay, confocal microscopy: PMID 25284783]
   part of: postsynaptic actin cytoskeleton organization (occurs in GABA-ergic synapse (part of hippocampal formation)) [PMID 25284783]

Gene products: Arhgef7